Enzyme: flavonol 3-O-glucosyltransferase
EC 2.4.1.91
Class: Transferases > Glycosyltransferases > Hexosyltransferases
Systematic name: UDP-glucose:flavonol 3-O-D-glucosyltransferase
Also called: GTI; uridine diphosphoglucose-flavonol 3-O-glucosyltransferase; UDP-glucose:flavonol 3-O-glucosyltransferase; UDPG:flavonoid-3-O-glucosyltransferase

## Reaction
UDP-glucose + a flavonol = UDP + a flavonol 3-O-beta-D-glucoside

## Reactions in KEGG
UDP-glucose + Quercetin <=> UDP + Isoquercitrin (R02158)
UDP-glucose + Flavonol <=> UDP + Flavonol 3-O-beta-D-glucoside (R03267)
Kaempferol + UDP-glucose <=> Kaempferol 3-O-glucoside + UDP (R06611)

## Substrates
UDP-glucose; flavonol

## Products
UDP; flavonol 3-O-beta-D-glucoside

## Pathways
Flavone and flavonol biosynthesis (map00944)
Metabolic pathways (map01100)
Biosynthesis of secondary metabolites (map01110)

## Comment
Acts on a variety of flavonols, including quercetin and quercetin 7-O-glucoside. Different from EC 2.4.1.81 (flavone 7-O-beta-glucosyltransferase).

## Orthologs
flavonol 3-O-glucosyltransferase (K10757): Arabidopsis UGT78D2

## History
EC 2.4.1.91 created 1976

## References
Kleinehollenhorst G et al. Formation of flavonol 3-O-diglycosides and flavonol 3-O-triglycosides by enzyme extracts from anthers of Tulipa cv apeldoorn - characterization and activity of 3 different O-glycosyltransferases during anther development. Z Natursforsch C: Biosci 37:587-599 (1982)
Sutter A and Grisebach H. UDP-glucose: flavonol 3-0-glucosyltransferase from cell suspension cultures of parsley. Biochim Biophys Acta 309:289-95 (1973) PMID:4731963
